Valine, leucine and isoleucine biosynthesis in Pseudomonas putida
Subsystem of Nogales2020 - Genome-scale metabolic network of Pseudomonas putida (iJN1462) (BioModels BIOMD0000001093), a genome-scale metabolic model of Pseudomonas putida. It holds 16 reactions and 15 genes.
The model assigns no subsystems; reactions are grouped by the KEGG pathway of their KEGG reaction, so a group may be only a fragment of its pathway.

1. Dihydroxy-acid dehydratase (2,3-dihydroxy-3-methylbutanoate), EC 4.2.1.9
   (R)-2,3-Dihydroxy-3-methylbutanoate => 3-Methyl-2-oxobutanoate + H2O  (cytosol)
   Genes: ilvD

2. 2-isopropylmalate synthase, EC 2.3.3.13
   3-Methyl-2-oxobutanoate + Acetyl-CoA + H2O => 3-Carboxy-3-hydroxy-4-methylpentanoate + CoA + H+  (cytosol)
   Genes: leuA

3. 2-isopropylmalate hydratase, EC 4.2.1.33
   2-Isopropylmaleate + H2O <=> 3-Carboxy-3-hydroxy-4-methylpentanoate  (cytosol)
   Genes: leuC and leuD

4. Valine dehydrogenase, EC 1.4.1.23, 1.4.1.9
   H2O + NAD+ + L-Valine <=> 3-Methyl-2-oxobutanoate + H+ + NADH + Ammonium  (cytosol)
   Genes: ldh

5. Valine transaminase, EC 2.6.1.42, 2.6.1.6
   2-Oxoglutarate + L-Valine <=> 3-Methyl-2-oxobutanoate + L-Glutamate  (cytosol)
   Genes: ilvE

6. Isoleucine transaminase, EC 2.6.1.42
   2-Oxoglutarate + L-Isoleucine <=> (S)-3-Methyl-2-oxopentanoate + L-Glutamate  (cytosol)
   Genes: ilvE

7. Leucine transaminase, EC 2.6.1.42, 2.6.1.6, 2.6.1.67
   2-Oxoglutarate + L-Leucine <=> 4-Methyl-2-oxopentanoate + L-Glutamate  (cytosol)
   Genes: ilvE

8. L leucine dehydrogenase, EC 1.4.1.9
   H2O + L-Leucine + NAD+ <=> 4-Methyl-2-oxopentanoate + H+ + NADH + Ammonium  (cytosol)
   Genes: ldh

9. Dihydroxy-acid dehydratase (2,3-dihydroxy-3-methylpentanoate), EC 4.2.1.9
   (R)-2,3-Dihydroxy-3-methylpentanoate => (S)-3-Methyl-2-oxopentanoate + H2O  (cytosol)
   Genes: ilvD

10. 3-isopropylmalate dehydrogenase, EC 1.1.1.85
   3-Carboxy-2-hydroxy-4-methylpentanoate + NAD+ => 3-Carboxy-4-methyl-2-oxopentanoate + H+ + NADH  (cytosol)
   Genes: leuB

11. 2-Oxo-4-methyl-3-carboxypentanoate decarboxylation, EC 1.1.1.85
   3-Carboxy-4-methyl-2-oxopentanoate + H+ => 4-Methyl-2-oxopentanoate + CO2  (cytosol)
   Genes: PP_s0001

12. 3-isopropylmalate dehydratase, EC 4.2.1.33
   3-Carboxy-2-hydroxy-4-methylpentanoate <=> 2-Isopropylmaleate + H2O  (cytosol)
   Genes: leuC and leuD

13. Dihydroxy-acid dehydratase (2,3-dihydroxy-3-methylbutanoate), EC 4.2.1.9
   (R)-2,3-Dihydroxy-3-methylbutanoate => 3-Methyl-2-oxobutanoate + H2O  (cytosol)
   Genes: ilvD

14. L-threonine deaminase, EC 4.3.1.19
   L-Threonine => 2-Oxobutanoate + Ammonium  (cytosol)
   Genes: ilvA-I or PP_4430 or ilvA-II

15. 2-aceto-2-hydroxybutanoate synthase, EC 2.2.1.6
   2-Oxobutanoate + H+ + Pyruvate => (S)-2-Aceto-2-hydroxybutanoate + CO2  (cytosol)
   Genes: ilvH and ilvI

16. Acetolactate synthase, EC 2.2.1.6
   H+ + 2 Pyruvate => (S)-2-Acetolactate + CO2  (cytosol)
   Genes: (ilvH and ilvI) or PP_1157 or PP_3365